EC 5.3.3.21: Delta(3,5)-Delta(2,4)-dienoyl-CoA isomerase

Other names: 3,5-tetradecadienoyl-CoA isomerase
Class: Isomerases (EC 5.-.-.-) > Intramolecular oxidoreductases (EC 5.3.-.-) > Transposing C=C bonds (EC 5.3.3.-)
Reaction catalysed:
- a (3E,5Z)-dienoyl-CoA = a (2E,4E)-(5,6-saturated)-dienoyl-CoA
Rhea reactions: a (3E,5Z)-dienoyl-CoA = a (2E,4E)-(5,6-saturated)-dienoyl-CoA (RHEA:45240)
Comments:
- The enzyme participates in an alternative degradation route of fatty acids with cis-double bonds on odd-number carbons such as oleate and linoleate.
- The main physiological substrate is (3E,5Z)-tetradeca-3,5-dienoyl-CoA, but other (3E,5Z)-dienoyl-CoAs with varying carbon chain lengths are also substrates.
Pathways recorded on its proteins:
- Lipid metabolism; fatty acid beta-oxidation (7)

Swiss-Prot proteins (7 in 7 organisms):
- Arabidopsis thaliana (Mouse-ear cress): DCI1 (Q9FHR8)
- Homo sapiens (Human): ECH1 (Q13011)
- Mus musculus (Mouse): Ech1 (O35459)
- Pongo abelii (Sumatran orangutan) (Pongo pygmaeus abelii): ECH1 (Q5RFG0)
- Pyricularia oryzae (strain 70-15 / ATCC MYA-4617 / FGSC 8958) (Rice blast fungus) (Magnaporthe oryzae): DCI1 (G4NCP4)
- Rattus norvegicus (Rat): Ech1 (Q62651)
- Saccharomyces cerevisiae (strain ATCC 204508 / S288c) (Baker's yeast): DCI1 (Q08558)
